Category: BAGE
Organism: Homo sapiens
Source: UniProt family, family

Members (5):
BAGE, BAGE2, BAGE3, BAGE4, BAGE5